Glioma
Organism: Homo sapiens
Source: DisGeNet, disease

Members (84):
- ACVR1, ALK, APC, APOD, ATM, ATP1B2, ATR, ATRX, BMI1, BRAF, BRCA2, CAT, CCR4, CDKN2A, CDKN2B, CDKN2C, CHI3L1, CIC, CLCN2, CLCN3, CLCN5, DMBT1, DMXL1, EGFR, ERBB2, FAM107A, FBXW7, FGF2, FGFR1, FTH1, FUBP1, GDNF, GSTP1, H3-3A, H3C11, HLA-A, HLA-B, HLA-C, HMGN5, IDH1, IL12A, IL12B, KLF6, MDK, MDM2, MGMT, MSH2, MYB, MYBL1, MYLK
- NBN, NF1, NTRK1, NTRK2, NTRK3, PHLDB1, PIK3CA, PIK3R1, PLK1, PMS2, POT1, PPM1D, PSD3, PTEN, PTGS2, QKI, RAF1, ROS1, RTEL1, SLC5A5, SOD1, SPP1, STAG2, STMN1, SUZ12, TERT, TFRC, TNF, TNFSF10, TOP2A, TP53, XAF1, XBP1, XRCC1